ZDB-PUB-170531-9
GO-CAM causal activity model. Organism: Danio rerio.
Gene products: nod2, rigi

Activities:
1. activity of nod2 [direct assay: PMID 28555019]
   is causally upstream of, positive effect (+) step 2 (regulation of gene expression) [direct assay: PMID 28555019]
2. regulation of gene expression
   input: rigi [PMID 28555019]
3. activity of rigi [direct assay: PMID 28555019]
   is causally upstream of or within step 4 (regulation of gene expression) [direct assay: PMID 28555019]
4. regulation of gene expression
   input: nod2 [PMID 28555019]
5. activity of nod2 [direct assay, mutant phenotype: PMID 28555019]
   is causally upstream of, negative effect (-) step 6 (rigi activity) [direct assay, mutant phenotype: PMID 28555019]
6. activity of rigi [direct assay: PMID 28555019]
   is causally upstream of, positive effect (+) type II interferon-mediated signaling pathway [direct assay, mutant phenotype: PMID 28555019]
7. activity of rigi [direct assay, mutant phenotype: PMID 28555019]
   is causally upstream of, negative effect (-) step 8 (nod2 activity) [direct assay, mutant phenotype: PMID 28555019]
8. activity of nod2 [direct assay: PMID 28555019]
   is causally upstream of, positive effect (+) regulation of canonical NF-kappaB signal transduction [direct assay, mutant phenotype: PMID 28555019]